MNXR122348: RXN-8515.c

Reaction: H(+) (MNXM1) + abieta-8(14),12-diene (MNXM3205) + O2 (MNXM735438) + NADPH (MNXM738702) = NADP(+) (MNXM5) + levopimaradienol (MNXM734877) + H2O (WATER)
Mass and charge balanced.
Compounds:
- H(+) (MNXM1; mnx:PROTON), H, charge 1, SMILES [H+]
- abieta-8(14),12-diene (MNXM3205; chebi:29616), C20H32, charge 0, SMILES CC(C)C1=CC[C@H]2C(=C1)CC[C@H]1C(C)(C)CCC[C@]21C
- O2 (MNXM735438; chebi:15379), O2, charge 0, SMILES O=O
- NADPH (MNXM738702; chebi:57783), C21H26N7O17P3, charge -4, SMILES NC(=O)C1=CN([C@@H]2O[C@H](COP(=O)([O-])OP(=O)([O-])OC[C@H]3O[C@@H](N4C=NC5=C4N=CN=C5N)[C@H](OP(=O)([O-])[O-])[C@@H]3O)[C@@H](O)[C@H]2O)C=CC1
- NADP(+) (MNXM5; chebi:58349), C21H25N7O17P3, charge -3, SMILES NC(=O)C1=CC=C[N+]([C@@H]2O[C@H](COP(=O)([O-])OP(=O)([O-])OC[C@H]3O[C@@H](N4C=NC5=C4N=CN=C5N)[C@H](OP(=O)([O-])[O-])[C@@H]3O)[C@@H](O)[C@H]2O)=C1
- levopimaradienol (MNXM734877; metacycM:CPD-8705), C20H32O, charge 0, SMILES CC(C)C1=CC[C@H]2C(=C1)CCC1[C@](C)(CO)CCC[C@@]12C
- H2O (WATER; mnx:WATER), H2O, charge 0, SMILES [H]O[H]
EC numbers: 1.14.13; 1.14.13.-

The same reaction in each source database:
- MetaCyc RXN-8515: H+ + levopimaradiene + NADPH + dioxygen => levopimaradienol + NADP+ + H2O
- ModelSEED rxn24972 (RXN-8515.c): NADPH + O2 + H+ + Levopimaradiene = H2O + NADP + levopimaradienol
